FXII and contact‐system triggered pathways
Revisiting the Link Between Factor XII and Recurrent Pregnancy Loss: A Scoping Review. Emma Bundgaard, et al. Am J Reprod Immunol. 2025 Aug 04;94(2). PMC12320212, F1

FXII and contact‐system triggered pathways. The contact system is a cascade of plasma proteins activated by FXIIa, formed when FXII encounters anionic surfaces such as polyphosphates, nucleic acids, heparin, collagen, misfolded proteins. FXIIa initiates proinflammatory and procoagulant pathways by activating prekallikrein (PK), which further amplifies FXII activation. Inflammation occurs via bradykinin release from HK, while FXIIa also activates FXI, leading to thrombin generation and clot formation. Additionally, FXIIa enhances fibrinolysis through plasmin and activates the classical complement pathway. C1 inhibitor (C1INH) regulates this system and is the main physiological inhibitor of FXIIa

Automatic matches of the figure's words to Homo sapiens gene names (unchecked): FGA, FGB, FGG, COL6A1, COL6A2, COL6A3, COL6A5, COL6A6, COL7A1, COL8A1, COL8A2, COL9A1, COL9A2, COL9A3, COL10A1, COL11A1, COL11A2, COL12A1, COL13A1, COL14A1, COL15A1, COL16A1, COL17A1, COL18A1, COL19A1, COL20A1, COL21A1, COL22A1, COL23A1, COL24A1, COL25A1, COL26A1, COL27A1, COL28A1, COL1A1, COL1A2, COL4A1, COL4A2, COL4A3, COL4A4, COL4A5, COL4A6, COL5A1, COL5A2, COL5A3, KNG1, F9, AK3, F11, C1QA, C1QB, C1QC, C1R, C1S, PLAUR, PLG
